Pla2g4a (phospholipase A2, group IVA (cytosolic, calcium-dependent))
Mus musculus, PhosphoSitePlus regulatory sites

Protein type: EC 3.1.1.4; EC 3.1.1.5; Lipid Metabolism - alpha-linolenic acid; Lipid Metabolism - arachidonic acid; Lipid Metabolism - ether lipid; Lipid Metabolism - glycerophospholipid; Lipid Metabolism - linoleic acid; Phospholipase
UniProt: P47713

Modified sites with a known effect (2):
- S505 phosphorylation: LNTSYPLsPLRDFSS | domain PLA2_B | function: enzymatic activity, induced | PMID 10978317; 8381049
- S726 phosphorylation: RQNPSRCsVSLSNVE | function: enzymatic activity, induced | PMID 10978317
